C1b-C1x:C2c+*-*+C1y:C1b-C1x; C1b-C1x:O2b+*-*+C1z:C2b-C1y; C2a-C1x:*-C1z:C2y-C1z; C2b-C1y:*-C1x:C1b+C2c-C1x+C1z; C2c-C1z:C1b+*+*-*+C1x+O1a:C1a+C2b-C1a+C1y; C2y-C1z:*-C1x:C1x+C1y+C2a-C1x+C1y+C1x
KEGG reaction class RC02602 (atom-type changes at the reaction centre, the different atoms and the matched atoms)

[Substrate-product pairs]
Copalyl diphosphate / Phyllocladan-16alpha-ol

[Reactions]
Copalyl diphosphate + H2O <=> Phyllocladan-16alpha-ol + Diphosphate (R09686)
